STK32B (serine/threonine kinase 32B)
Signalling relations curated in SPIKE. Organism: Homo sapiens.

- Interacts with: C1QBP (IP) [PMID 16713569]